butachlor
Capra, Comparative Toxicogenomics Database, MeSH C054409

Butachlor results in decreased activity of protein:
- CTSB (PMID 8406551)
